Reaction: Farnesol + CYP124 <-> Enzyme-ligand complex (SABIO-RK)

Mycobacterium tuberculosis: methyl-branched lipid omega-hydroxylase (EC 1.14.15.14), cyp124 (P9WPP3). Source: Biochemical and structural characterization of CYP124: a methyl-branched lipid omega-hydroxylase from Mycobacterium tuberculosis (PMID 19933331).
  - CYP124 + Farnesol => Enzyme-ligand complex